tuftelin-interacting protein 11
KEGG ortholog K13103
Symbol: TFIP11

[Functional classification]
  KEGG Orthology (KO) > Brite Hierarchies > Protein families: genetic information processing > Spliceosome
  Spliceosome > Complex C > U4/U6.U5 tri-snRNP components > U4/U6.U5 tri-SnRNP related factors
  Spliceosome > Complex C > Other components > Complex C specific factors

[Genes in model organisms]
  Homo sapiens (human): TFIP11
  Mus musculus (house mouse): Tfip11
  Drosophila melanogaster (fruit fly): sip1
  Caenorhabditis elegans (nematode): stip-1
  Saccharomyces cerevisiae (budding yeast): SPP382
  Arabidopsis thaliana (thale cress): STIPL1, AT2G42330
  Rattus norvegicus (rat): Tfip11
  Danio rerio (zebrafish): tfip11
  Schizosaccharomyces pombe (fission yeast): ntr1
  Oryza sativa japonica (Japanese rice): 107280913, 4352794

[References]
  Boon KL et al. Yeast ntr1/spp382 mediates prp43 function in postspliceosomes. Mol Cell Biol 26:6016-23 (2006) doi:10.1128/MCB.02347-05
  Wen X et al. TFIP11 interacts with mDEAH9, an RNA helicase involved in spliceosome disassembly. Int J Mol Sci 9:2105-13 (2008) doi:10.3390/ijms9112105
